RHEA:41011: sesamin methylene transferase

Enzyme classification: EC 2.1.5.1, sesamin methylene transferase
Equation: (+)-sesamin + (6S)-5,6,7,8-tetrahydrofolyl-(gamma-L-Glu)(n) = (+)-sesamin monocatechol + (6R)-5,10-methylenetetrahydrofolyl-(gamma-L-Glu)(n)
Left side:
- (+)-sesamin: CHEBI:66470; formula C20H18O6, charge 0; SMILES c1cc2c(cc1[C@H]1OC[C@H]3[C@@H]1CO[C@@H]3c1ccc3c(c1)OCO3)OCO2
- (6S)-5,6,7,8-tetrahydrofolyl-(gamma-L-Glu)(n): POLYMER:14738; formula C14H15N6O3(C5H6NO3)n, charge (-1)(-1)n; polymer of CHEBI:141005
Right side:
- (+)-sesamin monocatechol: CHEBI:136542; formula C19H18O6, charge 0; SMILES Oc1ccc([C@H]2OC[C@H]3[C@@H]2CO[C@@H]3c2ccc3c(c2)OCO3)cc1O
- (6R)-5,10-methylenetetrahydrofolyl-(gamma-L-Glu)(n): POLYMER:13257; formula C15H15N6O3(C5H6NO3)n, charge (-1)(-1)n; polymer of CHEBI:136572
Status: approved, chemically balanced.
Cross-references: MetaCyc RXN-18465; KEGG R11955

Enzymes curated in Swiss-Prot (1 proteins, 1 organisms):
- Sinomonas sp. (strain No.22): sesA, Sesamin methylene transferase (A0A1J1EM40; experimental; PMID:27444012)

Literature: PMID:27444012
